Drug: Lumasiran sodium
KEGG drug D11926
Also called: Oxlumo (TN)

Properties
Formula: C530H669F10N173O320P43S6Na43
Exact mass: 17277.3877
Mol weight: 17285.77
Type: RNA interference (RNAi) drug

Efficacy
Oxalate production reduction

Diseases
Primary hyperoxaluria type 1

Targets
HAO1 (mRNA)

Pathways of the targets
Glyoxylate and dicarboxylate metabolism (hsa00630)
Peroxisome (hsa04146)

Classification
Anatomical Therapeutic Chemical (ATC) classification > A ALIMENTARY TRACT AND METABOLISM > A16 OTHER ALIMENTARY TRACT AND METABOLISM PRODUCTS > A16A OTHER ALIMENTARY TRACT AND METABOLISM PRODUCTS > A16AX Various alimentary tract and metabolism products > A16AX18 Lumasiran
USP drug classification > Genetic, Enzyme, or Protein Disorder: Replacement, Modifiers, Treatment > Lumasiran
Target-based classification of drugs > Enzymes > Oxidoreductases (EC1) > Oxidases > HAO1
New drug approvals in the USA [br08319.html] > New molecular entities and new therapeutic biological products
New drug approvals in Europe [br08329.html] > European public assessment reports (EPAR) authorised medicine
New drug approvals in the USA, Europe and Japan [br08328.html] > Approval dates by FDA, EMA and PMDA
Pharmacogenomic biomarkers [br08341.html] > Germline mutations in genetic disorder treatments

Comment
ATC code: A16AX18
Chemical structure group: DG03131
Product (DG03131): D11926<US>

Cross-references
PubChem: 497620339
